CCN1
Organism: Homo sapiens
Identifier: O00622
Protein name: CCN family member 1

Regulation collected from pathway and interaction resources:
- Signalling regulators without a cited paper, each activates CCN1: CALML6, ELAVL1, PLCG1 [KEGG]; CTNNB1, FOS, GPR151, JUN, MRTFA, SRF [Wang]
- CREB1 (Cyclic AMP-responsive element-binding protein 1) induces transcription of CCN1 [ExTRI, GEREDB, NTNU.Curated, RegNetwork, TFactS, TRED, DoRothEA confidence D; PMID 14973073, 19632997, 20191585]
- ESR1 (Estrogen receptor) induces transcription of CCN1 [ExTRI, GEREDB, HTRIdb, NTNU.Curated, RegNetwork, TRED, DoRothEA confidence D; PMID 11356703, 11840342, 18414489]
- JUN (Transcription factor Jun) induces transcription of CCN1 [ExTRI, NTNU.Curated; PMID 12939282, 19126648, 21029732]
- FOSB+JUN complex induces transcription of CCN1 [ExTRI, NTNU.Curated; PMID 12939282, 21029732]
- FOSB+JUNB complex induces transcription of CCN1 [ExTRI, NTNU.Curated; PMID 12939282, 21029732]
- FOSB+JUND complex induces transcription of CCN1 [ExTRI, NTNU.Curated; PMID 12939282, 21029732]
- FOSL1+JUN complex induces transcription of CCN1 [ExTRI, NTNU.Curated; PMID 12939282, 21029732]
- FOSL1+JUNB complex induces transcription of CCN1 [ExTRI, NTNU.Curated; PMID 12939282, 21029732]
- FOSL1+JUND complex induces transcription of CCN1 [ExTRI, NTNU.Curated; PMID 12939282, 21029732]
- FOSL2+JUN complex induces transcription of CCN1 [ExTRI, NTNU.Curated; PMID 12939282, 21029732]
- FOSL2+JUNB complex induces transcription of CCN1 [ExTRI, NTNU.Curated; PMID 12939282, 21029732]
- FOSL2+JUND complex induces transcription of CCN1 [ExTRI, NTNU.Curated; PMID 12939282, 21029732]
- FOS+JUN complex induces transcription of CCN1 [ExTRI, NTNU.Curated; PMID 12939282, 21029732]
- FOS+JUNB complex induces transcription of CCN1 [ExTRI, NTNU.Curated; PMID 12939282, 21029732]
- FOS+JUND complex induces transcription of CCN1 [ExTRI, NTNU.Curated; PMID 12939282, 21029732]
- JUN complex induces transcription of CCN1 [ExTRI, NTNU.Curated; PMID 12939282, 21029732]
- JUNB complex induces transcription of CCN1 [ExTRI, NTNU.Curated; PMID 12939282, 21029732]
- JUNB+JUND complex induces transcription of CCN1 [ExTRI, NTNU.Curated; PMID 12939282, 21029732]
- JUND complex induces transcription of CCN1 [ExTRI, NTNU.Curated; PMID 12939282, 21029732]
- JUN+JUNB complex induces transcription of CCN1 [ExTRI, NTNU.Curated; PMID 12939282, 21029732]
- JUN+JUND complex induces transcription of CCN1 [ExTRI, NTNU.Curated; PMID 12939282, 21029732]
- NFKB1 complex induces transcription of CCN1 [ExTRI, HTRI; PMID 20018891, 22253074]
- NFKB1+NFKB2 complex induces transcription of CCN1 [ExTRI, HTRI; PMID 20018891, 22253074]
- NFKB1+REL complex induces transcription of CCN1 [ExTRI, HTRI; PMID 20018891, 22253074]
- NFKB1+RELA complex induces transcription of CCN1 [ExTRI, HTRI; PMID 20018891, 22253074]
- NFKB1+RELB complex induces transcription of CCN1 [ExTRI, HTRI; PMID 20018891, 22253074]
- NFKB2 complex induces transcription of CCN1 [ExTRI, HTRI; PMID 20018891, 22253074]
- NFKB2+REL complex induces transcription of CCN1 [ExTRI, HTRI; PMID 20018891, 22253074]
- NFKB2+RELA complex induces transcription of CCN1 [ExTRI, HTRI; PMID 20018891, 22253074]
- NFKB2+RELB complex induces transcription of CCN1 [ExTRI, HTRI; PMID 20018891, 22253074]
- REL complex induces transcription of CCN1 [ExTRI, HTRI; PMID 20018891, 22253074]
- RELA complex induces transcription of CCN1 [ExTRI, HTRI; PMID 20018891, 22253074]
- RELA (Transcription factor p65) induces transcription of CCN1 [ExTRI, HTRI, HTRIdb, DoRothEA confidence D; PMID 20018891, 22253074]
- RELA+RELB complex induces transcription of CCN1 [ExTRI, HTRI; PMID 20018891, 22253074]
- RELB complex induces transcription of CCN1 [ExTRI, HTRI; PMID 20018891, 22253074]
- REL+RELA complex induces transcription of CCN1 [ExTRI, HTRI; PMID 20018891, 22253074]
- REL+RELB complex induces transcription of CCN1 [ExTRI, HTRI; PMID 20018891, 22253074]
- AR (Androgen receptor) regulates transcription of CCN1 [HTRIdb; PMID 20610535]
- CEBPB (CCAAT/enhancer-binding protein beta) induces transcription of CCN1 [ExTRI, NTNU.Curated; PMID 21292824]
- EGR1 (Early growth response protein 1) induces transcription of CCN1 [ExTRI, NTNU.Curated; PMID 21995436]
- FOXO3 (Forkhead box protein O3) induces transcription of CCN1 [ExTRI, NTNU.Curated; PMID 17234971]
- GLI1 (Transcription activator GLI1) induces transcription of CCN1 [TRRUST, DoRothEA confidence D; PMID 22056874]
- SMAD2 (SMAD family member 2) induces transcription of CCN1 [TFactS; PMID 16616811]
- SMAD4 (SMAD family member 4) induces transcription of CCN1 [ReMap, TFactS, DoRothEA confidence A; PMID 16616811]
- STAT3 (Signal transducer and activator of transcription 3) induces transcription of CCN1 [TRRUST, DoRothEA confidence D; PMID 22401280]
- STAT6 (Signal transducer and activator of transcription 6) regulates transcription of CCN1 [PAZAR; PMID 21828071]
- TCF7L2 (Transcription factor 7-like 2) induces transcription of CCN1 [NTNU.Curated; PMID 22540002]
- hsa-miR-155-5p targets the mRNA of CCN1 [miRecords; PMID 20452491]
- Binding partners, no direction known: PML [KEGG]; RARA [KEGG]

Intercellular roles and location: ecm, extracellular, intracellular, ligand, ligand regulator, secreted